Melatonin pathway
Urinary sulphatoxymelatonin as a biomarker of serotonin status in biogenic amine-deficient patients. Marta Batllori, et al. Sci Rep. 2017;7:14675. PMC5676966, F1

Melatonin pathway. Melatonin synthesis occurs in pineal gland (and other tissues) and its metabolism produces 6-sulphatoxymelatonin, the main urine melatonin metabolite. Serotonin and melatonin are marked in bold type. Synthesis and salvage pathways (grey arrows) of the tetrahydrobiopterin (BH4) are also represented. Enzymes are in cursive. AADC: aromatic L-amino acid decarboxylase; BH4: tetrahydrobiopterin; COMT: catechol O-methyltransferase; CYP1A2: cytochrome P450 isoform CYP1A2; DHPR: dihydropteridine reductase; GTP: guanosine triphosphate; GTPCH: GTP cyclohydrolase I; HIOMT: 5-hydroxyindole-O-methyltransferase; MAO: monoamine oxidase; OH-BH4: hydroxy-tetrahydrobiopterin; PCD: pterin-4a-carbinolamine dehydratase; PTPS: 6-pyruvoyl-tetrahydropterin synthase; q-BH2: quinonoid-dihydrobiopterin; SNAT: serotonin N-acetyltransferase; SR: sepiapterin reductase; TrpH: tryptophan hydroxylase; PLP: pyridoxal phosphate.
